MNXR183160: reaction in the MetaNetX namespace

Reaction: butanoyl-CoA + 9 malonyl-CoA + ACP = 9 CO2 + 3,5,7,9,11,13,15,17,19-Nonaoxo-docosanoyl-[acp] + 9 CoA
Not balanced or not checked.
Compounds:
- butanoyl-CoA (MNXM1104300; chebi:57371), C25H38N7O17P3S, charge -4, SMILES CCCC(=O)SCCNC(=O)CCNC(=O)[C@H](O)C(C)(C)COP(=O)([O-])OP(=O)([O-])OC[C@H]1O[C@@H](N2C=NC3=C2N=CN=C3N)[C@H](O)[C@@H]1OP(=O)([O-])[O-]
- malonyl-CoA (MNXM1106093; chebi:57384), C24H33N7O19P3S, charge -5, SMILES CC(C)(COP(=O)([O-])OP(=O)([O-])OC[C@H]1O[C@@H](N2C=NC3=C2N=CN=C3N)[C@H](O)[C@@H]1OP(=O)([O-])[O-])[C@@H](O)C(=O)NCCC(=O)NCCSC(=O)CC(=O)[O-]
- ACP (MNXM740696; seedM:cpd11493)
- CO2 (MNXM13; chebi:16526), CO2, charge 0, SMILES O=C=O
- 3,5,7,9,11,13,15,17,19-Nonaoxo-docosanoyl-[acp] (MNXM26963; chebi:31094), C22H25O10S*, charge 0, SMILES [*]SC(=O)CC(=O)CC(=O)CC(=O)CC(=O)CC(=O)CC(=O)CC(=O)CC(=O)CC(=O)CCC
- CoA (MNXM727276; chebi:57287), C21H32N7O16P3S, charge -4, SMILES CC(C)(COP(=O)([O-])OP(=O)([O-])OC[C@H]1O[C@@H](N2C=NC3=C2N=CN=C3N)[C@H](O)[C@@H]1OP(=O)([O-])[O-])[C@@H](O)C(=O)NCCC(=O)NCCS

The same reaction in each source database:
- ModelSEED rxn39745: 9 Malonyl-CoA + Butyryl-CoA + ACP = 9 CoA + 9 CO2 + 3,5,7,9,11,13,15,17,19-Nonaoxo-docosanoyl-[acp]
